# Ethinylestradiol propanesulfonate
KEGG drug D07928
Also called: Turisteron (TN)

[Properties]
- Formula: C23H30O4S
- Exact mass: 402.1865
- Mol weight: 402.55

[Efficacy]
- Antineoplastic, Menstruation disorder agent, Estrogen receptor agonist

[Targets]
- NR3A1 (ESR1)

[Pathways of the targets]
- Endocrine resistance (hsa01522)

[Metabolism]
- Enzyme: CYP3A4

[Interactions]
- CYP inhibition: CYP3A4

[Class]
- Hormonal agent
- DG01986  Estrogen
- DG01584  Estrogen receptor agonist
- Metabolizing enzyme substrate
- DG01633  CYP3A/CYP3A4 substrate
- DG02913  CYP3A4 substrate
- Metabolizing enzyme inhibitor
- DG02852  CYP3A/CYP3A4 inhibitor
- DG01522  CYP3A4 inhibitor

[Classification]
- Anatomical Therapeutic Chemical (ATC) classification > G GENITO URINARY SYSTEM AND SEX HORMONES > G03 SEX HORMONES AND MODULATORS OF THE GENITAL SYSTEM > G03C ESTROGENS > G03CA Natural and semisynthetic estrogens, plain > G03CA01 Ethinylestradiol
- Anatomical Therapeutic Chemical (ATC) classification > L ANTINEOPLASTIC AND IMMUNOMODULATING AGENTS > L02 ENDOCRINE THERAPY > L02A HORMONES AND RELATED AGENTS > L02AA Estrogens > L02AA03 Ethinylestradiol
- Drug groups > Hormonal agent > DG01986  Estrogen > DG00461  Ethinylestradiol
- Drug groups > Hormonal agent > DG01584  Estrogen receptor agonist > DG00461  Ethinylestradiol
- Drug groups > Metabolizing enzyme substrate > DG01633  CYP3A/CYP3A4 substrate > DG02913  CYP3A4 substrate > DG00461  Ethinylestradiol
- Drug groups > Metabolizing enzyme inhibitor > DG02852  CYP3A/CYP3A4 inhibitor > DG01522  CYP3A4 inhibitor > DG00461  Ethinylestradiol
- Target-based classification of drugs > Nuclear receptors > Estrogen like receptors > Estrogen receptor > NR3A1 (ESR1)
- Drug metabolizing enzymes and transporters [br08309.html] > Drug metabolizing enzymes

[Comment]
- Estrogen
- ATC code: G03CA01 L02AA03
- Chemical structure group: DG00461
- Product (DG00461): D00554<JP>

[Cross-references]
- CAS: 28913-23-7
- PubChem: 96024623
- LigandBox: D07928
- J-GLOBAL: J37.278A J435.520B
